Candidate Homo sapiens genes, from OCR of the figure and alias matching: CYP1B1, CYP3A4, MAP4, MAPT, MAP2, ABCC2, ABCG2

Caption: Representation of known candidate genes involved in the pharmacokinetics and pharmacodynamics of taxanes. Permission to reproduce diagram has been given by PharmGKB© and Stanford University https://www.pharmgkb.org/pathway/PA154426155.
Paper: Metabolomics analysis of hormone-responsive and triple-negative breast cancer cell responses to paclitaxel identify key metabolic differences. Delisha A. Stewart, et al. J Proteome Res. ;15(9):3225-3240. PMC5034715, Figure 4
Pathway figure: Metabolomics analysis of hormone-responsive and triple-negative breast cancer cell responses to paclitaxel identify key metabolic differences
